Increased Respiratory irritability and Chronic Cough,
Key event 1226, AOP-Wiki

Level of organisation: Organ
Component: process inflammatory response (GO:0006954), object respiratory system (UBERON:0001004), action increased
Component: object cough (D003371), action increased
Upstream events: SP (Substance P) release, Local increase of SP; Increased CGRP, neuronal release of CGRP; Increased neurokinin A (NKA) by neuronal cells
Downstream events: Trigeminal and/or vagal nerve excitation causes Airway Hyper-responsiveness,Cough, Dyspnea

Part of:
- Volatile Organic Chemicals Activate TRPA1 Receptor to Induce Sensory Pulmonary Irritation (AOP 196, as adverse outcome)